ammonia oxidation III

Source: MetaCyc pathway diagram

Processes:
1. O2 + A(H2) + ammonia => hydroxylamine + A + H2O
   catalysed by: AMO (AmoA, AmoC, AmoB) (needs or is activated by Cu2+, Fe2+, Zn2+) (inhibited by hydrogen cyanide, allylthiourea, carbon disulfide, nitrapyrin, acetylene, xanthate); ammonia monooxygenase (ammonia monooxygenase β subunit, ammonia monooxygenase α subunit) (needs or is activated by Cu2+ [membrane]) (inhibited by allylthiourea [membrane], diethyldithiocarbamate [membrane]); PMMOH (PmoB, PmoA, PmoC)
2. hydroxylamine + pyruvate => H2O + pyruvic oxime
3. O2 + pyruvic oxime => H+ + pyruvate + nitrite
   catalysed by: pyruvic oxime dioxygenase (needs or is activated by L-ascorbate, Fe2+, Mg2+, hydroxylamine, Ca2+) (inhibited by Mn2+, EDTA, o-phenanthroline, EDDHA)

Identifier: PWY-2242
